MNXR200438: N-acetyllactosaminide beta-1,3-N-acetylglucosaminyltransferase

Reaction: UDP + 2-acetamido-2-deoxy-beta-D-glucopyranosyl-(1->3)-beta-D-galactopyranosyl-(1->4)-D-glucopyranose + H(+) = lactose + UDP-N-acetyl-alpha-D-glucosamine
Mass and charge balanced.
Compounds:
- UDP (MNXM1102128; chebi:58223), C9H11N2O12P2, charge -3, SMILES O=C1C=CN([C@@H]2O[C@H](COP(=O)([O-])OP(=O)([O-])[O-])[C@@H](O)[C@H]2O)C(=O)N1
- 2-acetamido-2-deoxy-beta-D-glucopyranosyl-(1->3)-beta-D-galactopyranosyl-(1->4)-D-glucopyranose (MNXM1369509; chebi:154925), C20H35NO16, charge 0, SMILES CC(=O)N[C@H]1[C@H](O[C@H]2[C@@H](O)[C@@H](CO)O[C@@H](O[C@H]3[C@H](O)[C@@H](O)C(O)O[C@@H]3CO)[C@@H]2O)O[C@H](CO)[C@@H](O)[C@@H]1O
- H(+) (MNXM1; mnx:PROTON), H, charge 1, SMILES [H+]
- lactose (MNXM1104432; chebi:17716), C12H22O11, charge 0, SMILES OC[C@H]1O[C@@H](O[C@H]2[C@H](O)[C@@H](O)C(O)O[C@@H]2CO)[C@H](O)[C@@H](O)[C@H]1O
- UDP-N-acetyl-alpha-D-glucosamine (MNXM1104529; chebi:57705), C17H25N3O17P2, charge -2, SMILES CC(=O)N[C@H]1[C@@H](OP(=O)([O-])OP(=O)([O-])OC[C@H]2O[C@@H](N3C=CC(=O)NC3=O)[C@H](O)[C@@H]2O)O[C@H](CO)[C@@H](O)[C@@H]1O
EC numbers: 2.4.1.149 (N-acetyllactosaminide beta-1,3-N-acetylglucosaminyltransferase)

The same reaction in each source database:
- MetaCyc RXN-23974: UDP-N-acetyl-alpha-D-glucosamine + lactose => beta-D-GlcNAc-(1->3)-beta-D-Gal-(1->4)-D-Glc + UDP + H+
